KEGG enrichment pathway biosynthesis of amino acids
The effect mechanism of ergosterol from the nutritional mushroom Leucocalocybe mongolica in breast cancer cells: Protein expression modulation and metabolomic profiling using UHPLC-ESI-Q. Asmaa Hussein Zaki, et al. Saudi Pharm J. 2024 Mar 23;32(5). PMC10988126, F9

KEGG enrichment pathway biosynthesis of amino acids. Green dot indicates up-regulated metabolite, red dot indicates down-regulated metabolite

Text mining of the figure suggests these Homo sapiens genes: C4BPA, PRNP, PRDX2, ABCB6, CARD14, SLC25A4, SLC25A6, GNAO1, GNAI1, GNAI2, GNAI3, GNAT1, GNAT2, GNAT3, GNAZ, SPTA1
